cxcl12b (ZFIN:ZDB-GENE-030721-1)
Organism: Danio rerio
Type: Gene Ontology causal activity model

Annotated activities:
- cxcl12b has chemoattractant activity [PMID 18579679]
- cxcl12b acts causally upstream of or within retinal ganglion cell axon guidance [PMID 17267551]
- cxcl12b acts causally upstream of or within neuron migration [PMID 16129396]
- cxcl12b acts causally upstream of or within cell morphogenesis [PMID 18579679]
- cxcl12b acts causally upstream of or within vasculogenesis [PMID 19797767]
- cxcl12b acts causally upstream of or within sprouting angiogenesis [PMID 21429983]
- cxcl12b acts causally upstream of or within induction of positive chemotaxis [PMID 15081362]
- cxcl12b acts causally upstream of or within trigeminal sensory nucleus development [PMID 23382464]
- cxcl12b acts causally upstream of or within cell migration involved in sprouting angiogenesis [PMID 21429985]
- cxcl12b acts causally upstream of or within hemopoiesis [PMID 25119043]
- cxcl12b acts causally upstream of or within cell migration involved in gastrulation [PMID 18579679]
- cxcl12b acts causally upstream of or within regulation of intracellular pH [PMID 25843033]
- cxcl12b acts causally upstream of or within lymphoid lineage cell migration into thymus [PMID 22342843]